Pathway: (R)-pantothenate biosynthesis
Organism: Nitrobacter hamburgensis (strain DSM 10229 / NCIMB 13809 / X14)

Class: Cofactor biosynthesis

Sub-pathway: (R)-pantoate from 3-methyl-2-oxobutanoate
Step 1 of 2: 3-methyl-2-oxobutanoate hydroxymethyltransferase, gene panB (Nham_1683), UniProt Q1QMP7, EC 2.1.2.11
  (6R)-5,10-methylene-5,6,7,8-tetrahydrofolate + 3-methyl-2-oxobutanoate + H2O = 2-dehydropantoate + (6S)-5,6,7,8-tetrahydrofolate [RHEA:11824]
  Cofactors: Mg(2+)
  Location: Cytoplasm
  Function: Catalyzes the reversible reaction in which hydroxymethyl group from 5,10-methylenetetrahydrofolate is transferred onto alpha-ketoisovalerate to form ketopantoate.
  Evidence for the pathway: by sequence model

Sub-pathway: (R)-pantothenate from (R)-pantoate and beta-alanine
Step 1 of 1: Pantothenate synthetase, gene panC (Nham_2423), UniProt Q1QKN4, EC 6.3.2.1
  (R)-pantoate + beta-alanine + ATP = (R)-pantothenate + AMP + diphosphate + H(+) [RHEA:10912]
  Location: Cytoplasm
  Function: Catalyzes the condensation of pantoate with beta-alanine in an ATP-dependent reaction via a pantoyl-adenylate intermediate.
  Evidence for the pathway: by sequence model
